corylin
Homo sapiens, Comparative Toxicogenomics Database, MeSH C459211

Corylin results in decreased activity of protein:
- CES1 (PMID 26560012)

Effects on cell and tissue processes:
- corylin results in decreased cellular metabolic process, in PC-3 Cells (PMID 36719094)
